yeast-GEM: Purine metabolism
Organism: Saccharomyces cerevisiae S288C
97 reactions and 57 genes.

- 3',5'-cyclic dAMP + H2O → dAMP + H+ in the cytoplasm. 3',5'-cyclic-nucleotide phosphodiesterase (EC 3.1.4.53), encoded by PDE2 [YOR360C].
- dAMP + H2O → 2'-deoxyadenosine + phosphate in the cytoplasm. 5'-nucleotidase (dAMP), encoded by YGK1 [YGL101W] or YBR242W.
- 2'-deoxyadenosine + H+ + H2O → 2'-deoxyinosine + ammonium in the cytoplasm. deoxyadenosine deaminase (EC 3.5.4.2), encoded by AAH1 [YNL141W].
- ATP + dAMP ⇌ ADP + dADP in the cytoplasm. deoxyadenylate kinase, encoded by FAP7 [YDL166C].
- dATP + GMP ⇌ dADP + GDP in the cytoplasm. guanylate kinase (GMP:dATP) (EC 2.7.4.8), encoded by GUK1 [YDR454C].
- ATP + dADP → ADP + dATP in the cytoplasm. nucleoside diphosphate kinase (EC 2.7.4.6), encoded by YNK1 [YKL067W].
- dATP + H+ + H2O → ammonium + dITP in the cytoplasm. dATP deamination, no gene assigned.
- ATP + dIDP ⇌ ADP + dITP in the cytoplasm. nucleoside diphosphate kinase (EC 2.7.4.6), encoded by YNK1 [YKL067W].
- dATP + H2O → dAMP + diphosphate + H+ in the cytoplasm. Inosine triphosphate pyrophosphatase (ITPase) (Inosine triphosphatase) (EC 3.6.1.9) (Hydroxylaminopurine sensitivity protein 1) (Non-canonical purine NTP pyrophosphatase) (Non-standard purine NTP pyrophosphatase) (Nucleoside-triphosphate diphosphatase) (Nucleoside-triphosphate pyrophosphatase) (NTPase), encoded by HAM1 [YJR069C]. added after new annotation (PR #142)
- dATP + H2O → dADP + H+ + phosphate in the cytoplasm. Endopolyphosphatase (EC 3.6.1.10) (Deoxyadenosine triphosphate phosphohydrolase) (dATP phosphohydrolase) (EC 3.6.1.-) (Exopolyphosphatase) (EC 3.6.1.11) (Phosphate metabolism protein 5), encoded by PPN1 [YDR452W]. added after new annotation (PR #142)
- dADP + H+ + H2O → ammonium + dIDP in the cytoplasm. dADP deamination, no gene assigned.
- 3',5'-cyclic IMP + H2O → H+ + IMP in the cytoplasm. 3',5'-cyclic-nucleotide phosphodiesterase (EC 3.1.4.53), encoded by PDE2 [YOR360C].
- H2O + IMP → inosine + phosphate in the cytoplasm. 5'-nucleotidase (IMP) (EC 3.1.3.99), encoded by ISN1 [YOR155C]. PMID 12735798.
- inosine + phosphate ⇌ alpha-D-ribose 1-phosphate(2-) + hypoxanthine in the cytoplasm. inosine phosphorylase (EC 2.4.2.1), encoded by PNP1 [YLR209C]. PMID 23670538.
- guanosine + phosphate ⇌ alpha-D-ribose 1-phosphate(2-) + guanine in the cytoplasm. guanosine phosphorylase (EC 2.4.2.1), encoded by PNP1 [YLR209C]. PMID 23670538.
- adenosine + phosphate ⇌ adenine + alpha-D-ribose 1-phosphate(2-) in the cytoplasm. adenosine phosphorylase (EC 2.4.2.1), encoded by PNP1 [YLR209C]. New rxns from databases curation (PR #304)
- adenine + H+ + H2O → ammonium + hypoxanthine in the cytoplasm. adenine deaminase (EC 3.5.4.2), encoded by AAH1 [YNL141W].
- hypoxanthine + PRPP → diphosphate + IMP in the cytoplasm. hypoxanthine phosphoribosyltransferase (Hypoxanthine) (EC 2.4.2.8), encoded by HPT1 [YDR399W].
- GTP + IMP + L-aspartate → adenylo-succinate + GDP + 2 H+ + phosphate in the cytoplasm. adenylosuccinate synthase (EC 6.3.4.4), encoded by ADE12 [YNL220W].
- adenylo-succinate ⇌ AMP + fumarate in the cytoplasm. adenylosuccinate lyase (EC 4.3.2.2), encoded by ADE13 [YLR359W].
- H2O + IMP + NAD → H+ + NADH + xanthosine-5-phosphate in the cytoplasm. IMP dehydrogenase (EC 1.1.1.205), encoded by IMD2 [YHR216W] or IMD3 [YLR432W] or IMD4 [YML056C]. PMID 11003640.
- ATP + H2O + L-glutamine + xanthosine-5-phosphate → AMP + diphosphate + GMP + 2 H+ + L-glutamate in the cytoplasm. GMP synthase (EC 6.3.5.2), encoded by GUA1 [YMR217W].
- ATP + GMP → ADP + GDP in the cytoplasm. guanylate kinase (EC 2.7.4.8), encoded by GUK1 [YDR454C].
- GMP + H2O → guanosine + phosphate in the cytoplasm. 5'-nucleotidase (GMP), encoded by PHM8 [YER037W]. PMID 23670538.
- ATP + guanosine → ADP + GMP + H+ in the cytoplasm. guanosine kinase, no gene assigned.
- H2O + xanthosine-5-phosphate → phosphate + xanthosine in the cytoplasm. 5'-nucleotidase (XMP), no gene assigned.
- phosphoribosyl-formamido-carboxamide ⇌ H2O + IMP in the cytoplasm. inosine monophosphate cyclohydrolase (EC 2.1.2.3, 3.5.4.10), encoded by ADE16 [YLR028C] or ADE17 [YMR120C].
- adenine + PRPP → AMP + diphosphate in the cytoplasm. adenine phosphoribosyltransferase (EC 2.4.2.7), encoded by APT2 [YDR441C] or APT1 [YML022W]. PMID 9864350.
- guanine + H+ + H2O → 9H-xanthine + ammonium in the cytoplasm. guanine deaminase (EC 3.5.4.3), encoded by GUD1 [YDL238C]. PMID 15565584.
- 9H-xanthine + PRPP → diphosphate + xanthosine-5-phosphate in the cytoplasm. xanthine phosphoribosyltransferase (EC 2.4.2.-), encoded by XPT1 [YJR133W].
- guanine + PRPP → diphosphate + GMP in the cytoplasm. guanine phosphoribosyltransferase (EC 2.4.2.8), encoded by HPT1 [YDR399W].
- 2'-deoxyguanosine + phosphate ⇌ guanine + 2-deoxy-D-ribose 1-phosphate in the cytoplasm. deoxyguanosine phosphorylase (EC 2.4.2.1), encoded by PNP1 [YLR209C]. New rxns from databases curation (PR #304)
- ATP + inosine → ADP + H+ + IMP in the cytoplasm. insosine kinase, no gene assigned.
- 3',5'-cyclic CMP + H2O → CMP + H+ in the cytoplasm. 3',5'-cyclic-nucleotide phosphodiesterase (EC 3.1.4.53), encoded by PDE2 [YOR360C].
- AMP + H+ + H2O → ammonium + IMP in the cytoplasm. adenosine monophosphate deaminase (EC 3.5.4.6), encoded by AMD1 [YML035C].
- ATP → 3',5'-cyclic AMP + diphosphate in the cytoplasm. adenylate cyclase (EC 4.6.1.1), encoded by CYR1 [YJL005W].
- 3',5'-cyclic AMP + H2O → AMP + H+ in the cytoplasm. 3',5'-cyclic-nucleotide phosphodiesterase (EC 3.1.4.17, 3.1.4.53), encoded by PDE1 [YGL248W] or PDE2 [YOR360C].
- AMP + ATP → 2 ADP in the cytoplasm. adenylate kinase (EC 2.7.4.3), encoded by FAP7 [YDL166C] or ADK1 [YDR226W].
- AMP + ATP → 2 ADP in the mitochondrion. adenylate kinase (EC 2.7.4.10), encoded by ADK2 [YER170W].
- AMP + GTP ⇌ ADP + GDP in the mitochondrion. adenylate kinase (GTP) (EC 2.7.4.10), encoded by ADK2 [YER170W].
- allantoin + H2O ⇌ allantoate + H+ in the cytoplasm. allantoinase, reaction (EC 3.5.2.5), encoded by DAL1 [YIR027C]. PMID 4604238.
- allantoate + H2O ⇌ urea + ureidoglycolic acid in the cytoplasm. allantoate amidinohydrolase (EC 3.5.3.4), encoded by DAL2 [YIR029W]. PMID 4604238. KEGG ID curated (PR #220)
- 2 H+ + H2O + ureidoglycolic acid → 2 ammonium + CO2 + glyoxylate in the cytoplasm. ureidoglycolate hydrolase (EC 4.3.2.3), encoded by DAL3 [YIR032C]. PMID 1776360.
- ureidoglycolic acid → glyoxylate + urea in the cytoplasm. ureidoglycolate hydrolase (EC 4.3.2.3), encoded by DAL3 [YIR032C]. New rxns from databases curation (PR #304)
- ADP + ATP + H+ → P(1),P(4)-bis(5'-adenosyl) tetraphosphate + phosphate in the cytoplasm. ATP adenylyltransferase (EC 2.7.7.5, 2.7.7.53), encoded by APA2 [YDR530C].
- H2O + P(1),P(4)-bis(5'-adenosyl) tetraphosphate ⇌ 2 ADP + 2 H+ in the cytoplasm. Ap4A hydrolase (EC 3.6.1.29), encoded by HNT2 [YDR305C].
- ADP + GTP + H+ → P1-(5'-adenosyl),P4-(5'-guanosyl) tetraphosphate + phosphate in the cytoplasm. ATP adenylyltransferase (EC 2.7.7.53), encoded by APA1 [YCL050C].
- GDP + GTP + H+ → P(1),P(4)-bis(5'-guanosyl) tetraphosphate + phosphate in the cytoplasm. ATP adenylyltransferase (EC 2.7.7.53), encoded by APA1 [YCL050C].
- ADP + H2O → AMP + H+ + phosphate in the cytoplasm. nucleoside diphosphatase (EC 3.6.1.5), encoded by YND1 [YER005W]. PMID 10409709.
- GDP + H2O → GMP + H+ + phosphate in the cytoplasm. nucleoside diphosphatase (EC 3.6.1.5), encoded by YND1 [YER005W]. PMID 10409709.
- ATP + GDP → ADP + GTP in the cytoplasm. nucleoside diphosphate kinase (EC 2.7.4.6), encoded by YNK1 [YKL067W].
- GTP + H2O → GDP + H+ + phosphate in the cytoplasm. nucleoside triphosphatase (EC 3.6.1.5), encoded by FUN12 [YAL035W] or DNM1 [YLL001W] or YND1 [YER005W]. PMID 10409709.
- GDP + H2O → GMP + H+ + phosphate in the Golgi. nucleoside-diphosphatase (GDP), Golgi (EC 3.6.1.42), encoded by GDA1 [YEL042W].
- H2O + L-glutamine + PRPP → 5-phosphoribosylamine + diphosphate + L-glutamate in the cytoplasm. phosphoribosylpyrophosphate amidotransferase (EC 2.4.2.14), encoded by ADE4 [YMR300C].
- 5-phosphoribosylamine + ATP + L-glycine → 5-phospho-ribosyl-glycineamide + ADP + H+ + phosphate in the cytoplasm. phosphoribosylglycinamidine synthetase (EC 6.3.3.1, 6.3.4.13), encoded by ADE57 [YGL234W].
- 10-formyl-THF + 5-phospho-ribosyl-glycineamide → 5'-phosphoribosyl-N-formylglycineamide + H+ + THF in the cytoplasm. glycinamide ribotide transformylase (EC 2.1.2.2), encoded by ADE8 [YDR408C].
- 5'-phosphoribosyl-N-formylglycineamide + ATP + H2O + L-glutamine → 5'-phosphoribosyl-N-formylglycineamidine + ADP + H+ + L-glutamate + phosphate in the cytoplasm. 5'-phosphoribosylformyl glycinamidine synthetase (EC 6.3.5.3), encoded by ADE6 [YGR061C].
- 5'-phosphoribosyl-N-formylglycineamidine + ATP → 5'-phosphoribosyl-5-aminoimidazole + ADP + H+ + phosphate in the cytoplasm. phopshoribosylaminoimidazole synthetase (EC 6.3.3.1, 6.3.4.13), encoded by ADE57 [YGL234W]. MetaNetX ID curated (PR #220) | alternative MetaNetX ID MNXR108734 (PR #220) | model.S(601,678) curated (PR #222)
- 5'-phosphoribosyl-5-aminoimidazole + CO2 → H+ + phosphoribosyl-carboxy-aminoimidazole in the cytoplasm. phosphoribosylaminoimidazole-carboxylase (EC 4.1.1.21), encoded by ADE2 [YOR128C]. alternative MetaNetX ID MNXR136160 (PR #220) | KEGG ID curated (PR #220) | alternative KEGG ID "R07404, R7405" (PR #220) | model.S(288,700) curated (PR #222) | model.S(324,700) curated (PR #222) | model.S(610,700) curated (PR #222) | model.S(1035,700) curated (PR #222)
- ATP + L-aspartate + phosphoribosyl-carboxy-aminoimidazole → 5'-phosphoribosyl-4-(N-succinocarboxamide)-5-aminoimidazole + ADP + 2 H+ + phosphate in the cytoplasm. phosphoribosyl amino imidazolesuccinocarbozamide synthetase (EC 6.3.2.6), encoded by ADE1 [YAR015W]. model.S(601,697) curated (PR #222)
- 5'-phosphoribosyl-4-(N-succinocarboxamide)-5-aminoimidazole → AICAR + fumarate in the cytoplasm. adenylosuccinate lyase (AICAR) (EC 4.3.2.2), encoded by ADE13 [YLR359W].
- 10-formyl-THF + AICAR ⇌ phosphoribosyl-formamido-carboxamide + THF in the cytoplasm. phosphoribosylaminoimidazolecarboxamide formyltransferase (EC 2.1.2.3, 3.5.4.10), encoded by ADE16 [YLR028C] or ADE17 [YMR120C].
- guanosine + phosphate ⇌ alpha-D-ribose 1-phosphate(2-) + guanine in the mitochondrion. guanosine phosphorylase (EC 2.4.2.1), encoded by PNP1 [YLR209C]. PMID 23670538.
- ATP + H+ + TRX1 → dATP + H2O + TRX1 disulphide in the cytoplasm. ribonucleoside-triphosphate reductase (ATP), encoded by TRX2 [YGR209C]. alternative MetaNetX ID MNXR137376 (PR #220) | model.S(601,741) curated (PR #222)
- GTP + H+ + TRX1 → dGTP + H2O + TRX1 disulphide in the cytoplasm. ribonucleoside-triphosphate reductase (GTP), encoded by TRX2 [YGR209C]. alternative MetaNetX ID MNXR137377 (PR #220) | model.S(601,743) curated (PR #222)
- dGTP + H2O → dGDP + H+ + phosphate in the cytoplasm. nucleoside-triphosphatase (dGTP), no gene assigned.
- ATP + dGMP ⇌ ADP + dGDP in the cytoplasm. deoxyguanylate kinase (dGMP:ATP) (EC 2.7.4.8), encoded by GUK1 [YDR454C].
- ATP + dGDP → ADP + dGTP in the cytoplasm. nucleoside diphosphate kinase (EC 2.7.4.6), encoded by YNK1 [YKL067W].
- dGTP + H2O → dGMP + diphosphate + H+ in the cytoplasm. 2'-Deoxyguanosine 5'-triphosphate diphosphohydrolase (EC 3.6.1.9), encoded by HAM1 [YJR069C]. added after new annotation (PR #142)
- dGMP + H2O → 2'-deoxyguanosine + phosphate in the cytoplasm. 5'-nucleotidase (dGMP), encoded by YGK1 [YGL101W] or YBR242W.
- dGDP + H2O → dGMP + H+ + phosphate in the cytoplasm. nucleoside-diphosphatase (dGDP), no gene assigned.
- ADP + H+ + TRX1 → dADP + H2O + TRX1 disulphide in the cytoplasm. ribonucleotide reductase (EC 1.17.4.1), encoded by RNR1 [YER070W] or RNR4 [YGR180C] or RNR3 [YIL066C] or RNR2 [YJL026W]. alternative MetaNetX ID MNXR137337 (PR #220) | model.S(601,745) curated (PR #222)
- ADP + H+ + TRX1 → dADP + H2O + TRX1 disulphide in the nucleus. ribonucleotide reductase (EC 1.17.4.1), encoded by RNR1 [YER070W] or RNR4 [YGR180C] or RNR3 [YIL066C] or RNR2 [YJL026W]. alternative MetaNetX ID MNXR137337 (PR #220) | model.S(607,746) curated (PR #222)
- GDP + H+ + TRX1 → dGDP + H2O + TRX1 disulphide in the cytoplasm. ribonucleotide reductase (EC 1.17.4.1), encoded by RNR1 [YER070W] or RNR4 [YGR180C] or RNR3 [YIL066C] or RNR2 [YJL026W]. alternative MetaNetX ID MNXR137338 (PR #220) | model.S(601,749) curated (PR #222)
- GDP + H+ + TRX1 → dGDP + H2O + TRX1 disulphide in the nucleus. ribonucleotide reductase (EC 1.17.4.1), encoded by RNR1 [YER070W] or RNR4 [YGR180C] or RNR3 [YIL066C] or RNR2 [YJL026W]. alternative MetaNetX ID MNXR137338 (PR #220) | model.S(607,750) curated (PR #222)
- AMP + H2O → adenosine + phosphate in the cytoplasm. 5'-nucleotidase (AMP), no gene assigned.
- adenosine + H+ + H2O → ammonium + inosine in the cytoplasm. adenosine deaminase (EC 3.5.4.2), encoded by AAH1 [YNL141W].
- adenosine + ATP → ADP + AMP + H+ in the cytoplasm. adenosine kinase (EC 2.7.1.20), encoded by ADO1 [YJR105W].
- ATP + H+ + H2O → ammonium + ITP in the cytoplasm. ATP deamination, no gene assigned.
- H2O + ITP → H+ + IDP + phosphate in the cytoplasm. nucleoside triphosphatase (EC 3.6.1.5), encoded by HAM1 [YJR069C].
- H2O + IDP → H+ + IMP + phosphate in the cytoplasm. nucleoside diphosphatase (EC 3.6.1.5), encoded by YND1 [YER005W].
- ATP + IDP → ADP + ITP in the cytoplasm. nucleoside diphosphate kinase (EC 2.7.4.6), encoded by YNK1 [YKL067W].
- ADP + H+ + H2O → ammonium + IDP in the cytoplasm. ADP deamination, no gene assigned.
- H2O + ADP-D-ribose 1''-phosphate ⇌ phosphate + ADP-ribose in the cytoplasm. ADP-ribose 1''-phosphate phosphatase (EC 3.1.3.84) (EC 3.2.2.-) ([Protein ADP-ribosylglutamate] hydrolase), encoded by POA1 [YBR022W] or PDL32 [YMR087W]. added after new annotation (PR #142)
- H2O + ADP-ribose ⇌ AMP + 2 H+ + D-ribofuranose 5-phosphate in the cytoplasm. ADP-ribose pyrophosphatase (EC 3.6.1.13) (ADP-ribose diphosphatase) (ADP-ribose phosphohydrolase) (Adenosine diphosphoribose pyrophosphatase) (ADPR-PPase), encoded by YSA1 [YBR111C]. added after new annotation (PR #142)
- dTTP + H2O → diphosphate + dTMP + H+ in the cytoplasm. dTTP diphosphohydrolase (EC 3.6.1.9), encoded by HAM1 [YJR069C]. added after new annotation (PR #142)
- H2O + 2'-deoxyribonucleoside 5'-triphosphate ⇌ diphosphate + H+ + 2'-deoxyribonucleoside 5'-phosphate in the cytoplasm. Inosine triphosphate pyrophosphatase (ITPase) (Inosine triphosphatase) (EC 3.6.1.9) (Hydroxylaminopurine sensitivity protein 1) (Non-canonical purine NTP pyrophosphatase) (Non-standard purine NTP pyrophosphatase) (Nucleoside-triphosphate diphosphatase) (Nucleoside-triphosphate pyrophosphatase) (NTPase), encoded by HAM1 [YJR069C]. added after new annotation (PR #142)
- H2O + polyphosphate ⇌ H+ + 2 phosphate in the cytoplasm. Polyphosphate phosphohydrolase (EC 3.6.1.10, 3.6.1.-, 3.6.1.11), encoded by PPX1 [YHR201C] or PPN1 [YDR452W]. added after new annotation (PR #142)
- H2O + 3'-GMP → guanosine + phosphate in the cytoplasm. Guanosine 3'-phosphate phosphohydrolase (EC 3.1.3.6), no gene assigned. added after the Biolog update (PR #149); rhea:27862;3'-GMP_P Source
- H2O + 3'-AMP → adenosine + phosphate in the cytoplasm. adenosine 3'-phosphate phosphohydrolase (EC 3.1.3.6), no gene assigned. added after the Biolog update (PR #149); rhea:27898;3'-AMP_P Source
- H2O + triphosphate → diphosphate + phosphate in the cytoplasm. Triphosphate phosphohydrolase (EC 3.6.1.25), encoded by PPX1 [YHR201C] or PPN1 [YDR452W]. added after the Biolog update (PR #149); rhea:14157;triphosphate_P Source
- H2O + 2',3'-cyclic GMP → H+ + guanosine 2'-monophosphate in the cytoplasm. cyclic phosphodiesterase (EC 3.1.4.37), encoded by CPD1 [YGR247W]. added after the Biolog update (PR #149); rhea:37211;guanosine 2'-monophosphate_P Source
- H2O + guanosine 2'-monophosphate → guanosine + phosphate in the cytoplasm. alkaline phosphatase (EC 3.1.3.-), no gene assigned. added after the Biolog update (PR #149); metacyc:RXN-14512;guanosine 2'-monophosphate_P Source
- adenosine 2'-phosphate + H2O → adenosine + phosphate in the cytoplasm. alkaline phosphatase (EC 3.1.3.-), no gene assigned. added after the Biolog update (PR #149); rhea:37343;adenosine 2'-phosphate_P Source
- GTP → 3',5'-cyclic GMP + diphosphate in the cytoplasm. guanylate cyclase (EC 4.6.1.2), encoded by CYR1 [YJL005W]. New rxns from databases curation (PR #304)
- 3',5'-cyclic GMP + H2O → GMP + H+ in the cytoplasm. 3',5'-cyclic-nucleotide phosphodiesterase (EC 3.1.4.53), encoded by PDE2 [YOR360C].
- H2O + P(1),P(3)-bis(5'-adenosyl) triphosphate → ADP + AMP + 2 H+ in the cytoplasm. bis(5'-adenosyl)-triphosphatase (EC 3.6.1.29), encoded by HNT2 [YDR305C]. New rxns from databases curation (PR #304)

Genes: PDE1, PDE2, ISN1, ADE6, AAH1, APT2, APT1, ADO1, AMD1, CYR1, FAP7, ADK1, ADK2, ADE13, ADE12, DAL2, DAL1, HNT2, APA2, APA1, GUK1, ADE8, GUA1, GUD1, HPT1, IMD2, IMD3, IMD4, ADE16, ADE17, YND1, YNK1, FUN12, DNM1, HAM1, GDA1, ADE57, ADE1, ADE2, ADE4, PNP1, TRX2, RNR1, RNR4, RNR3, RNR2, DAL3, XPT1, YGK1, YBR242W, PHM8, POA1, PDL32, YSA1, PPX1, PPN1, CPD1